Regulator: Verdinexor
Type: chemical
Organism: Homo sapiens
Identifier: CID:71492799

Targets:
Verdinexor (chemical) down-regulates XPO1 by chemical inhibition. PMID 30541831